Glutamate receptor (Grin1, Grin2A) - Grin3B complex, ionotropic, NMDA-type
Mus musculus, CORUM

NR3B modulates the function of NMDA receptors in somatic motor neurons during adulthood by controlling membrane trafficking and by reducing Ca2+ permeability (PMID:14602821).

Synonyms: NMDA receptor complex NR1-NR2A-NR3B, Glutamate receptor ionotropic (NR1-NR2A) - NR3B complex
Functions: cellular calcium ion homeostasis; extracellular-glutamate-gated ion channel activity; NMDA glutamate receptor activity; regulation of synaptic plasticity
Cell line: hippocampal neurons
Purification: anti bait coimmunoprecipitation
Reference: PMID 14602821

Subunits (3):
- Grin1 (glutamate receptor, ionotropic, NMDA1 (zeta 1)): Glutamate receptor ionotropic, NMDA 1
- Grin2a (glutamate receptor, ionotropic, NMDA2A (epsilon 1)): Glutamate receptor ionotropic, NMDA 2A
- Grin3b (glutamate receptor, ionotropic, NMDA3B): Glutamate receptor ionotropic, NMDA 3B
